# CueR regulon

Organism: Rhodobacterales bacterium HTCC2654
Source: RegPrecise 3
Regulator type: Transcription factor
Regulation mode: activator (repressor)
Size: 2 genes in 2 operons
Method: comparative genomics reconstruction; positions are relative to the first gene's start codon

Regulated operons:
- copZ. Site: CCCTTCCAGTCACTGGAAGGT at -104 (score 5.3). Genes: copZ (RB2654_14810): Copper chaperone.
- copZ. Site: ACCTTCCAGCGGGGGGAAGCC at -60 (score 5.1). Genes: copZ (RB2654_22238): Copper chaperone.

Biological process: Copper resistance
Effector: Copper ion, (Cu+)
Regulator family: MerR
Regulator locus tag: RB2654_14855
Regulog: CueR - Rhodobacterales
